Organism: Escherichia coli K-12 MG1655
Source: ECMDB

## Metabolites
4-Hydroxybenzoic acid; Hydroquinone

Pathway: Bisphenol degradation (ec00363)